Data on one enzyme class from the literature (BRENDA) (part 1 of 8)
Reaction and mechanism in Escherichia coli: L-aspartate + 2-oxoglutarate = oxaloacetate + L-glutamate (mechanism) [Smith 1989, Hayashi 1995]; L-aspartate + 2-oxoglutarate = oxaloacetate + L-glutamate (bi bi ping pong reaction kinetic) [Jäger 1989]; L-aspartate + 2-oxoglutarate = oxaloacetate + L-glutamate (intermediate formation) [Hayashi 1995]; L-aspartate + 2-oxoglutarate = oxaloacetate + L-glutamate (active site structure, substrate recognition mechanism) [Nobe 1998]
Natural substrates and products in Escherichia coli: L-aspartate + 2-oxoglutarate -> oxaloacetate + L-glutamate [Mavrides 1975, Yagi 1985, Kamitori 1987, Smith 1989, Herold 1990, Jäger 1989, Fotheringham 1986, Yagi 1979, Hayashi 1995, Nobe 1998, Birolo 1999, Deu 2002, Yu 2019, Andreessen 2017, Mueser 2020]
Substrates and products in Escherichia coli: L-aspartate + 2-oxoglutarate <=> oxaloacetate + L-glutamate [Mavrides 1975, Smith 1989, Herold 1990, Jäger 1989, Hayashi 1995, Nobe 1998, Birolo 1999, Deu 2002, Fernandez 2012]; L-phenylalanine + 2-oxoglutarate -> 2-oxo-3-phenylpropionic acid + L-glutamate (product: i.e. phenylpyruvate) [Mavrides 1975, Yagi 1979]; L-tryptophan + 2-oxoglutarate -> 3-indole-2-oxopropionic acid + L-glutamate [Mavrides 1975]; L-tyrosine + 2-oxoglutarate -> 3-(4-hydroxyphenyl)-2-oxopropionic acid + L-glutamate (product: i.e. 4-hydroxyphenylpyruvate) [Mavrides 1975]; substrate specificity [Yagi 1985]; L-aspartate + 2-oxoglutarate -> oxaloacetate + L-glutamate [Fotheringham 1986, Chow 2004, Wang 2007, Deu 2007b, Liu 2010]; L-aspartate + 2-oxoglutarate -> oxaloacetate + L-glutamate (30% of the activity with glutamate) [Yagi 1979]; L-glutamate + 2-oxoglutarate -> 2-oxoglutarate + L-glutamate (L-glutamate is best amino acid donor) [Yagi 1979]; L-methionine + 2-oxoglutarate -> L-glutamate + 4-methylsulfanyl-2-oxobutyric acid (1.0% of the activity with glutamate) [Yagi 1979]; L-tryptophan + 2-oxoglutarate -> 3-indole-2-oxopropionic acid + L-glutamate (11% of the activity with glutamate) [Yagi 1979]; L-tyrosine + 2-oxoglutarate -> 3-(4-hydroxyphenyl)-2-oxopropionic acid + L-glutamate (1.5 of the activity with glutamate; product: i.e. 4-hydroxyphenylpyruvate) [Yagi 1979]; L-erythro-3-hydroxyaspartate + 2-oxoglutarate -> erythro-3-hydroxy-2-oxoaspartate + L-glutamate (high stabilization of the quinonoid intermediate formed by L-erythro-3-hydroxyaspartate and pyridoxal 5'-phosphate at the active site via Tyr70, kinetic analysis) [Hayashi 1995]; L-erythro-3-hydroxyaspartate + 2-oxoglutarate -> erythro-3-hydroxy-2-oxoaspartate + L-glutamate (wild-type, no activity with mutant T70F) [Hayashi 1995]; L-Phe + 2-oxoglutarate -> 2-oxo-3-phenylpropionic acid + L-glutamate [Chow 2004]; L-glutamate + 2-oxoglutarate -> 2-oxoglutarate + L-glutamate (binding of L-Glu to aspartate aminotransferase to form the Michaelis complex does not induce a conformational change in the enzyme. The conformational change to the closed form occurs during the transaldimination step. The hydrophobic residues of the entrance of the active site, including Tyr70, are considered to be important for promoting the transaldimination process and hence the recognition of the C5 substrate) [Islam 2005]; L-aspartate + 2-oxoglutarate -> oxaloacetate + L-glutamate (reaction mechanism, the strain (unfavourable interaction) of the distorted internal aldimine in the unliganded enzyme is crucial for catalysis. The true driving forces are the strain energy inherent to the respective intermediates. It is described how these strain energies are generated and are used for catalysis) [Hayashi 2003a]
Substrates and products in Escherichia coli: L-Lys + 2-oxo-4-phenyl-butanoic acid -> L-homophenylalanine + 2-keto-6-aminocaproate (mutant enzyme R292E/L18H shows a 12.9fold increase in specific activity towards L-Lys and 2-oxo-4-phenylbutanoic acid; product: 2-keto-6-aminocaproate is cyclized nonenzymatically to form DELTA1-piperideine 2-carboxylic acid in the reaction mixture. The low solubility of L-homophenylalanine and spontaneous cyclization of 2-keto-6-aminocaproate drive the reaction completely towards production of L-homophenylalanine) [Lo 2005]; L-glutamate + 2-oxoglutarate -> 2-oxoglutarate + L-glutamate (the mechanism of the reaction at the early step of the catalysis differs significantly between the substrates L-glutamate and L-aspartate) [Islam 2003]; (2R,3R)-beta-chloroalanine + 2-mercaptoethanol -> 3-(2-hydroxyethyl)-cysteine + HCl (beta-substitution, reaction occurs with retention of stereochemistry) [Adams 2005]; (2R,3S)-beta-chloroalanine + 2-mercaptoethanol -> (2R,3S)-3-(2-hydroxyethyl)-cysteine + HCl [Adams 2005]; L-aspartate + 2-methoxyphenylpyruvate -> oxaloacetate + ? (67.8% conversion) [Yu 2019]; L-aspartate + 3,4-dimethoxyphenylpyruvate -> oxaloacetate + L-3,4-dimethoxyphenylalanine (72.5% conversion) [Yu 2019]; L-aspartate + 3-methoxyphenylpyruvate -> oxaloacetate + ? (70.2% conversion) [Yu 2019]; L-aspartate + 4-methoxyphenylpyruvate -> oxaloacetate + ? (73.6% conversion) [Yu 2019]; L-aspartate + phenylpyruvate -> oxaloacetate + ? (83.4% conversion) [Yu 2019]; L-cysteine + 2-oxoglutarate -> 3-mercaptopyruvate + L-glutamate [Andreessen 2017]
Cofactors in Escherichia coli: pyridoxal 5'-phosphate (a pyridoxal 5'-phosphate protein) [Mavrides 1975, Yagi 1985, Smith 1989]; pyridoxal 5'-phosphate (2 mol of pyridoxal phosphate per mol of enzyme) [Yagi 1985]; pyridoxal 5'-phosphate [Kamitori 1987, Adams 2005, Griswold 2011, Fernandez 2012, Yu 2019, Andreessen 2017, Mueser 2020]; pyridoxamine 5'-phosphate (reverse reaction) [Smith 1989]; pyridoxal 5'-phosphate (binds at the intersubunit active sites and stabilizes the native enzyme form) [Deu 2007b]; active with 1-deazapyridoxal 5'-phosphate a synthetic pyridoxal 5'-phosphate analogue [Griswold 2011]; pyridoxamine 5'-phosphate [Fernandez 2012]
Inhibitors (-) in Escherichia coli: (S)-4-amino-4,5-dihydro-2-furancarboxylic acid (crystal structures of the Escherichi coli aspartate aminotransferase with (S)-4-amino-4,5-dihydro-2-furancarboxylic acid bound to the active site are obtained via cocrystallization at pH 7.5 and 8. The complex structures suggest that (S)-4-amino-4,5-dihydro-2-furancarboxylic acid inhibits the transamination reaction by forming adducts with the catalytic lysine 246 via a covalent bond while producing 1 equivalent of pyridoxamine 5'-phosphate) [Liu 2010]
KM in Escherichia coli: 0.00025 mM for pyridoxyl 5'-phosphate (pH 7.6, 25°C) [Mavrides 1975]; 0.071 mM for 2-oxoglutarate (pH 7.6, 25°C) [Mavrides 1975]; 0.37 mM for oxaloacetate (pH 7.6, 25°C) [Mavrides 1975]; 1.43 mM for L-tyrosine (pH 7.6, 25°C) [Mavrides 1975]; 2.17 mM for L-phenylalanine [Mavrides 1975]; 4.4 mM for L-aspartate [Mavrides 1975]; 5 mM for L-tryptophan (pH 7.6, 25°C) [Mavrides 1975]; 0.01 mM for oxaloacetate (25°C, pH 8.0) [Yagi 1985]; 0.24 mM for 2-oxoglutarate (25°C, pH 8.0) [Yagi 1985]; 1.3 mM for L-aspartate (25°C, pH 8.0) [Yagi 1985]; 15 mM for L-glutamate (25°C, pH 8.0) [Yagi 1985]; kinetics [Hayashi 1995, Nobe 1998, Deu 2002]; wild-type and mutants [Hayashi 1995, Nobe 1998]; mutants [Deu 2002]; 0.59 mM for 2-oxoglutarate (wild-type, pH 8.4, 25°C) [Deu 2002]; 1.9 mM for L-aspartate (wild-type, pH 8.4, 25°C) [Deu 2002]; 0.3 mM for L-Phe (pH 8, mutant enzyme A12T/P13T/N34D/T109S/G261A/S285G/A293D/N297S) [Chow 2004]; 0.48 mM for 2-oxoglutarate (pH 8, cosubstrate: L-Phe, mutant enzyme A12T/P13T/N34D/T109S/G261A/S285G/A293D/N297S) [Chow 2004]; 2.6 mM for 2-oxoglutarate (pH 8, cosubstrate: L-Asp, mutant enzyme A12T/P13T/N34D/T109S/G261A/S285G/A293D/N297S) [Chow 2004]; 29 mM for L-Asp (pH 8, mutant enzyme A12T/P13T/N34D/T109S/G261A/S285G/A293D/N297S) [Chow 2004]; 0.77 mM for 2-oxo-4-phenyl-butanoic acid (wild-type enzyme) [Lo 2005]; 0.86 mM for 2-oxo-4-phenyl-butanoic acid (mutant enzyme R292E/L18H) [Lo 2005]; 105 mM for L-Lys (mutant enzyme R292E/L18H) [Lo 2005]; 189 mM for L-Lys (wild-type enzyme) [Lo 2005]; 3.1 mM for L-aspartate (pH 7.5, 25°C, mutant I33Q/Y214Q/R280Y) [Fernandez 2012]; 4 mM for L-aspartate (pH 7.5, 25°C, wild-type) [Fernandez 2012]; 5.2 mM for L-glutamate (pH 7.5, 25°C, mutant I33Q/Y214Q/R280Y) [Fernandez 2012]; 37 mM for L-glutamate (pH 7.5, 25°C, wild-type) [Fernandez 2012]; 0.92 mM for phenylpyruvate (mutant enzyme N165Y/R316H/A381T/P399L, at pH 8.0 and 40°C) [Yu 2019]; 1.01 mM for 3,4-dimethoxyphenylpyruvate (mutant enzyme N165Y/R316H/A381T/P399L, at pH 8.0 and 40°C) [Yu 2019]; 4.12 mM for 4-methoxyphenylpyruvate (mutant enzyme N165Y/R316H/A381T/P399L, at pH 8.0 and 40°C) [Yu 2019]; 4.24 mM for phenylpyruvate (wild type enzyme, at pH 8.0 and 40°C) [Yu 2019]; 4.92 mM for 3-methoxyphenylpyruvate (mutant enzyme N165Y/R316H/A381T/P399L, at pH 8.0 and 40°C) [Yu 2019]; 5.84 mM for 2-methoxyphenylpyruvate (mutant enzyme N165Y/R316H/A381T/P399L, at pH 8.0 and 40°C) [Yu 2019]; 10.14 mM for 4-methoxyphenylpyruvate (wild type enzyme, at pH 8.0 and 40°C) [Yu 2019]
KM in Escherichia coli: 10.32 mM for 3,4-dimethoxyphenylpyruvate (wild type enzyme, at pH 8.0 and 40°C) [Yu 2019]; 11.56 mM for 3-methoxyphenylpyruvate (wild type enzyme, at pH 8.0 and 40°C) [Yu 2019]; 12.07 mM for 2-methoxyphenylpyruvate (wild type enzyme, at pH 8.0 and 40°C) [Yu 2019]; 0.108 mM for L-aspartate (at pH 7.4 and 30°C) [Andreessen 2017]; 20.62 mM for L-cysteine (at pH 7.4 and 30°C) [Andreessen 2017]
kcat in Escherichia coli: mutants [Deu 2002]; 259 s-1 for L-aspartate (wild-type, pH 8.4, 25°C) [Deu 2002]; 10 s-1 for L-Phe (pH 8, mutant enzyme A12T/P13T/N34D/T109S/G261A/S285G/A293D/N297S) [Chow 2004]; 43 s-1 for L-Asp (pH 8, mutant enzyme A12T/P13T/N34D/T109S/G261A/S285G/A293D/N297S) [Chow 2004]; 0.305 s-1 for L-Lys (wild-type enzyme) [Lo 2005]; 0.35 s-1 for 2-oxo-4-phenyl-butanoic acid (wild-type enzyme) [Lo 2005]; 0.38 s-1 for 2-oxo-4-phenyl-butanoic acid (mutant enzyme R292E/L18H) [Lo 2005]; 5.55 s-1 for L-Lys (mutant enzyme R292E/L18H) [Lo 2005]; 0.03 s-1 for L-glutamate (pH 7.5, 25°C, mutant I33Q/Y214Q/R280Y) [Fernandez 2012]; 0.13 s-1 for L-aspartate (pH 7.5, 25°C, mutant I33Q/Y214Q/R280Y) [Fernandez 2012]; 530 s-1 for L-aspartate (pH 7.5, 25°C, wild-type) [Fernandez 2012]; 670 s-1 for L-glutamate (pH 7.5, 25°C, wild-type) [Fernandez 2012]; 1.44 s-1 for 2-methoxyphenylpyruvate (wild type enzyme, at pH 8.0 and 40°C) [Yu 2019]; 1.55 s-1 for 3-methoxyphenylpyruvate (wild type enzyme, at pH 8.0 and 40°C) [Yu 2019]; 1.77 s-1 for 4-methoxyphenylpyruvate (wild type enzyme, at pH 8.0 and 40°C) [Yu 2019]; 1.81 s-1 for 3,4-dimethoxyphenylpyruvate (wild type enzyme, at pH 8.0 and 40°C) [Yu 2019]; 2.69 s-1 for 2-methoxyphenylpyruvate (mutant enzyme N165Y/R316H/A381T/P399L, at pH 8.0 and 40°C) [Yu 2019]; 2.79 s-1 for 3-methoxyphenylpyruvate (mutant enzyme N165Y/R316H/A381T/P399L, at pH 8.0 and 40°C) [Yu 2019]; 2.85 s-1 for 4-methoxyphenylpyruvate (mutant enzyme N165Y/R316H/A381T/P399L, at pH 8.0 and 40°C) [Yu 2019]; 2.99 s-1 for phenylpyruvate (wild type enzyme, at pH 8.0 and 40°C) [Yu 2019]; 3.45 s-1 for phenylpyruvate (mutant enzyme N165Y/R316H/A381T/P399L, at pH 8.0 and 40°C) [Yu 2019]; 4.33 s-1 for 3,4-dimethoxyphenylpyruvate (mutant enzyme N165Y/R316H/A381T/P399L, at pH 8.0 and 40°C) [Yu 2019]; 24.43 s-1 for L-aspartate (at pH 7.4 and 30°C) [Andreessen 2017]; 40.64 s-1 for L-cysteine (at pH 7.4 and 30°C) [Andreessen 2017]
kcat/KM in Escherichia coli: 0.006 mM-1 s-1 for L-glutamate (pH 7.5, 25°C, mutant I33Q/Y214Q/R280Y) [Fernandez 2012]; 0.042 mM-1 s-1 for L-aspartate (pH 7.5, 25°C, mutant I33Q/Y214Q/R280Y) [Fernandez 2012]; 18 mM-1 s-1 for L-glutamate (pH 7.5, 25°C, wild-type) [Fernandez 2012]; 133 mM-1 s-1 for L-aspartate (pH 7.5, 25°C, wild-type) [Fernandez 2012]; 0.119 mM-1 s-1 for 2-methoxyphenylpyruvate (wild type enzyme, at pH 8.0 and 40°C) [Yu 2019]; 0.134 mM-1 s-1 for 3-methoxyphenylpyruvate (wild type enzyme, at pH 8.0 and 40°C) [Yu 2019]; 0.175 mM-1 s-1 for 4-methoxyphenylpyruvate (wild type enzyme, at pH 8.0 and 40°C) [Yu 2019]; 0.175 mM-1 s-1 for 3,4-dimethoxyphenylpyruvate (wild type enzyme, at pH 8.0 and 40°C) [Yu 2019]; 0.461 mM-1 s-1 for 2-methoxyphenylpyruvate (mutant enzyme N165Y/R316H/A381T/P399L, at pH 8.0 and 40°C) [Yu 2019]; 0.567 mM-1 s-1 for 3-methoxyphenylpyruvate (mutant enzyme N165Y/R316H/A381T/P399L, at pH 8.0 and 40°C) [Yu 2019]; 0.692 mM-1 s-1 for 4-methoxyphenylpyruvate (mutant enzyme N165Y/R316H/A381T/P399L, at pH 8.0 and 40°C) [Yu 2019]; 0.705 mM-1 s-1 for phenylpyruvate (wild type enzyme, at pH 8.0 and 40°C) [Yu 2019]; 3.75 mM-1 s-1 for phenylpyruvate (mutant enzyme N165Y/R316H/A381T/P399L, at pH 8.0 and 40°C) [Yu 2019]; 4.287 mM-1 s-1 for 3,4-dimethoxyphenylpyruvate (mutant enzyme N165Y/R316H/A381T/P399L, at pH 8.0 and 40°C) [Yu 2019]; 2 mM-1 s-1 for L-cysteine (at pH 7.4 and 30°C) [Andreessen 2017]; 226.2 mM-1 s-1 for L-aspartate (at pH 7.4 and 30°C) [Andreessen 2017]
Specific activity in Escherichia coli: 200 µmol/min/mg (purified enzyme) [Yagi 1985]; 210 µmol/min/mg (purified apoenzyme) [Yagi 1985, Yagi 1979]; 232 µmol/min/mg (purified recombinant enyme) [Kamitori 1987]; 108 µmol/min/mg (mutant V39L) [Jäger 1989]; 0.06 µmol/min/mg (wild type enzyme, at 37°C) [Wang 2007]
Variants in Escherichia coli: K258A (exchange of active site lysine for alanine, binds still pyridoxal 5'-phosphate or pyridoxamine 5'-phosphate, but not covalently, the latter forms when bound to the enzyme a covalent stable ketimine with 2-oxoglutarate and effects a beta-decarboxylation of oxaloacetate, followed by transamination to give the pyridoxal 5'-phosphate aldimine of alanine as a final product) [Smith 1989]; V39L (crystal structure analysis) [Jäger 1989]; T70F (nearly no activity with L-erythro-3-hydroxyaspartate, in opposite to the wild-type, altered reaction kinetics due to inability to stabilize the reaction quinonoid intermediate) [Hayashi 1995]; P138A (oligonucleotide-directed mutagenesis, no significant effect, unaltered compared to the wild-type) [Birolo 1999]; P138A/P195A (oligonucleotide-directed mutagenesis) [Birolo 1999]; P195A (oligonucleotide-directed mutagenesis, no significant effect, unaltered compared to the wild-type) [Birolo 1999]; E265K (site-directed mutagenesis, reduced kcat, reduced Km for L-aspartate and 2-oxoglutarate) [Deu 2002]; E265Q (site-directed mutagenesis, reduced kcat, reduced Km for L-aspartate and 2-oxoglutarate) [Deu 2002]; K68E (site-directed mutagenesis, reduced kcat, reduced Km for L-aspartate and increased Km for 2-oxoglutarate) [Deu 2002]; K68E/E265K (site-directed mutagenesis, charge exchange in the conserved intrasubunit salt bridge, reduced kcat, reduced Km for L-aspartate and 2-oxoglutarate) [Deu 2002]; K68M (site-directed mutagenesis, reduced kcat, reduced Km for L-aspartate and increased Km for 2-oxoglutarate) [Deu 2002]; K68M/E265Q (site-directed mutagenesis, introduction of a neutral amino acid pair in the conserved intrasubunit salt bridge, reduced kcat, reduced Km for L-aspartate and 2-oxoglutarate) [Deu 2002]; A12T/P13T/N34D/T109S/G261A/S285G/A293D/N297S (mutant enzyme has nearly the same ratio of kcat/Km(Phe) to kcat/Km(Asp) as that of wild-type enzyme. The additional mutation A293D compared to mutant enzyme A12T/P13T/N34D/T109S/G261A/S285G/N297S holds the Arg292 side chain away from the active site to allow increased specificity for phenylalanine over aspartate) [Chow 2004]; V39L/K41Y/T47I/N69L/T109S/A293D/N297S (the additional mutation A293D compared to mutant enzyme V39L/K41Y/T47I/N69L/T109S/N297S holds the Arg292 side chain away from the active site to allow increased specificity for phenylalanine over aspartate) [Chow 2004]; R292E/L18H (12.9fold increase in specific activity towards L-Lys and 2-oxo-4-phenylbutanoic acid) [Lo 2005]
Variants in Escherichia coli: V39F (mutant enzyme shows a more open conformation, and the aldimine pKa is lowered by 0.7 unit compared with the wild-type enzyme. The maleate-bound V39F enzyme shows the aldimine pKa 0.9 unit lower than that of the maleate-bound wild-type enzyme. The maleate-bound V39F enzyme shows an altered side-chain packing pattern in the 3739 region, and the lack of repulsion between Gly38 carbonyl O and Tyr225 seems to be the cause of the reduced pKa value) [Hayashi 2003b]; V39F/N194A (mutation does not decrease the aldimine pKa, showing that the domain rotation controls the aldimine pKa via the Arg386-Asn194 pyridoxal 5'-phosphate linkage system) [Hayashi 2003b]; Y225R/R292K/R386A (the mutation converts its activity into an aspartate 4-decarboxylase) [Wang 2007]; I33Q/Y214Q/R280Y (substitution of three active-site residues in Escherichia coli L-aspartateartate aminotransferase highly reduces kcat for transamination reaction. Ratio of L-cysteine sulfinate desulfinase to transaminase activity is increased by 100000fold in mutant. kcat for desulfination of L-cysteine sulfinate increases to 0.5/sec (from 0.05/sec in wild-type enzyme). kcat for beta-decarboxylation of L-aspartateartate increases from below 0.0001/sec to 0.07/sec) [Fernandez 2012]; N165Y/R316H/A381T/P399L (the mutant shows increased activity compared to the wild type enzyme) [Yu 2019]
Subunits in Escherichia coli: dimer (2 * 42000-45000, SDS-PAGE) [Mavrides 1975, Kamitori 1987]; dimer (2 * 43000, SDS-PAGE) [Yagi 1985, Yagi 1979]; dimer (2 * 43500, SDS-PAGE) [Deu 2007a]; homodimer [Deu 2007b]; dimer [Liu 2010]; x * 40000, SDS-PAGE [Andreessen 2017]; x * 43600, calculated from amino acid sequence [Andreessen 2017]
Molecular weight in Escherichia coli: 82000 Da (PAGE) [Mavrides 1975]; 43000 Da (2 * 43000, SDS-PAGE) [Yagi 1985, Yagi 1979]; 84000 Da (meniscus depletion sedimentation equilibrium method) [Yagi 1985]; 80000-84000 Da (gel filtration, meniscus depletion sedimentation equilibrium method) [Yagi 1979]; 43500 Da (2 * 43500, SDS-PAGE) [Deu 2007a]; 87000 Da (SDS-PAGE) [Deu 2007a]
pH optimum in Escherichia coli: 8 (formation of aspartate) [Mavrides 1975]; 8.5 (substrates L-phenylalanine or L-tryptophan) [Mavrides 1975]; 9 (substrate L-tyrosine) [Mavrides 1975]; 7.5-8.5 [Yagi 1985, Yagi 1979]; 8 (assay at) [Birolo 1999]; 7.4 (assay at) [Liu 2010]; 7.5 (assay at) [Fernandez 2012]
Temperature optimum in Escherichia coli: 25 °C (assay at) [Kamitori 1987, Birolo 1999, Fernandez 2012]; 35 °C [Andreessen 2017]
pI in Escherichia coli: 4.2 [Yagi 1985]; 5.5 (calculated from amino acid sequence) [Andreessen 2017]
Thermal stability in Escherichia coli: 55 °C (10 min, 48% loss of activity with tyrosine, 36% loss of activity with phenylalanine) [Mavrides 1975]
Storage in Escherichia coli: 4°C, stable for several weeks [Mavrides 1975]; 4°C, 0.01 M potassium phosphate buffer, pH 7.0, 0.001 mM pyridoxal 5'-phosphate, 75% ammonium sulfate, stable for several months [Yagi 1985]; -70°C, 0.7-0.9 mg/ml protein in 20 to 40 mM sodium phosphate buffer, pH 7.0, 0.01 mM pyridoxal phosphate, 1 mM 2-oxoglutarate [Jäger 1989]
Crystal structure in Escherichia coli: sitting drop method, protein solution: 30 mg/ml, 10 mM potassium phosphate, pH 7.0, 0.01 mM pyridoxal 5'-phosphate, 1 mM EDTA, 2 mM succinate, 0.3 mM azide, reservoir solution: same composition as protein solution, contains no protein but polyethylene glycol 4000, 11-17% w/v, 20°C, stepwise addition of protein solution, X-ray diffraction analysis [Kamitori 1987]; purified mutant K258A, batch method, protein solution: 5.2 mg/ml, 50 mM potassium phosphate, pH 7.5, 53% ammonium sulfate, room temperature, 1 week, preparation of crystals with heavy atom derivatives by soaking crystals for 24 or 48 h, structure analysis [Smith 1989]; purified mutant V39L, hanging drop method, room temperature, protein solution: 12.5 mg/ml, 20 mM sodium phosphate, pH 7.5, 30 mM maleate, 0.4 M sodium chloride, 12.5% w/v polyethylene glycol 4000, reservoir solution: 23-25% w/v polyethylene glycol 4000, 0.8 M sodium chloride, 20 mM sodium phosphate, pH 7.5, X-ray diffraction structure determination [Jäger 1989]; vapour diffusion technique, protein solution: 10 mg/ml, 10 mM potassium phosphate,pH 7.0, 2.5 mM pyridoxal 5'-phosphate, 2.5% polyethylene glycol w/v, 4°C, 7-10 days [Yagi 1979]; hanging drop vapour diffusion, crystals of mutants P195A and P138A/P195A in complex with maleate, protein solution: 20 mg/ml, 10 mM potassium phosphate, 0.01 mM pyridoxal 5'-phosphate, 2 mM EDTA, 0.5 mM DTT, reservoir solution: 1.9-2.1 M ammonium sulfate, 0.2 M 2-methylmorpholine, 2% polyethylene glycol 400, mutant P138A/P195A is also crystallized in complex with maleate, 20 mM, X-ray diffraction structure analysis [Birolo 1999]; crystals are grown at 19°C by the hanging-drop technique, unliganded and hydrocinnamate complex of V39L/K41Y/T47I/N69L/T109S/A293D/N297S, hydrocinnamate complex and maleate complexes of A12T/P13T/N34D/T109S/G261A/S285G/N297S and the hydrocinnamate complex of A12T/P13T/N34D/T109S/G261A/S285G/A293D/N297S [Chow 2004]; the crystals of AspATs reconstituted with phosphopyridoxyl-L-Glu, phosphopyridoxyl-D-Glu, and phosphopyridoxal-2-methyl-L-glutamate are obtained by the hanging drop vapor diffusion method using ammonium sulfate as the precipitant. Crystals of suitable size for diffraction experiments are obtained within a week. The crystal structures of the complexes of aspartate aminotransferase with phosphopyridoxyl derivatives of L-glutamate, D-glutamate, and 2-methyl-L-glutamate are solved as the models for the external aldimine and ketimine complexes of L-glutamate. All the structures are in the closed form, and the two carboxylate groups and the arginine residues binding them are superimposable on the external aldimine complex with 2-methyl-L-aspartate [Islam 2005]
Crystal structure in Escherichia coli: crystallization of V39F AspAT is performed by the hanging drop vapor diffusion method [Hayashi 2003b]; two nearly identical crystal structures of the complexes between (S)-4-amino-4,5-dihydro-2-furancarboxylic acid and L-AspAT obtained at pH 7.5 and 8 are shown. The inhibitor forms only one adduct with the enzyme, with active site lysine 246, thus irreversibly inactivating the L-AspAT transamination reaction [Liu 2010]; the crystal triple mutant I33Q/Y214Q/R280Y is determined to relate the observed changes in reaction kinetics to the changes in active-site structure [Fernandez 2012]
Cloning in Escherichia coli: overexpression from plasmid in strain JM103 [Kamitori 1987]; overexpression of wild-type enzyme and mutants from plasmid in Escherichia coli strain MG204, which lacks endogenous enzyme activity [Deu 2002]; expressed in Escherichia coli strain MG204 [Deu 2007a]; expressed in Escherichia coli [Griswold 2011, Fernandez 2012]; expressed in Escherichia coli BL21(DE3) cells [Yu 2019, Andreessen 2017]
Purification in Escherichia coli: isoenzymes A and B [Yagi 1985]; recombinantly overexpressed enzyme [Kamitori 1987, Herold 1990]; mutant V39L [Jäger 1989]; recombinant wild-type and mutants from overexpressing strain MG204 [Deu 2002]; Ni-NTA Superflow resin chromatography [Deu 2007a]; crystal structures of the internal aldimine and the stable L-aspartate external aldimine of Escherichia coli AAT reconstituted with deazaPLP at 1.8 A resolution is reported. Crystals are obtained by the hanging drop method [Griswold 2011]; EcAspAT is purified by anion exchange chromatography in a Fractogel EMD DEAE 650-S column, pooled fractions are dialyzed against 20 mM sodium phosphate, pH 7.5, and loaded onto a ceramic hydroxyapatite column [Fernandez 2012]; His SpinTrap column chromatography [Andreessen 2017]
Renaturation in Escherichia coli: reversible dissociation and unfolding of the dimeric enzyme by guanidine hydrochloride [Herold 1990]; wild-type and mutants, unfolding by guanidinium hydrochloride and renaturing kinetics, fluorescent spectrometric analysis [Birolo 1999]; at 7 M urea and 25°C [Deu 2007a]; in the presence of 0.01 mM pyridoxal 5'-phosphate [Deu 2007b]
Application in Escherichia coli: synthesis (mutant enzyme R292E/L18H can use L-lysine as inexpensive amino donor for the production of L-homophenylalanine. The low solubility of product L-homophenylalanine and spontaneous cyclization of 2-keto-6-aminocaproate drive the reaction completely towards production of L-homophenylalanine) [Lo 2005]; synthesis (expression in 2-phenylethanol producing strain Saccharomyces cerevisiae YS58, and use of the strain for the coproduction of 2-phenylethanol and L-homophenylalanine via a fermentation process. The L-homophenylalanine productivity of the recombinant Saccharomyces cerevisiae improves by 78.9% in comparison to the wild-type. High yields of 43.7 mM L-homophenylalanine and 32.4 mM 2-phenylethanol are achieved) [Luo 2017]

Enzyme: EC 2.6.1.1: aspartate transaminase.
Synonyms: 2-oxoglutarate-glutamate aminotransferase, AAT, AAT-2, AAT-3, AAT3, aatA, AATase, aatB3, all2340, alr1039, alr2765, alr4853, aminotransferase, aspartate, aoa/coa, AsAT, aspartate alpha-ketoglutarate transaminase, aspartate aminotransferase, aspartate aminotransferase A, aspartate transaminase, aspartate, 2-oxoglutarate aminotransferase, aspartate-2-oxoglutarate transaminase, aspartate/(R)-cysteate:2-oxoglutarate aminotransferase, aspartate/tyrosine/phenylalanine pyridoxal-5'-phosphate-dependent aminotransferase, aspartate:2-oxoglutarate amino-transferase, aspartate:2-oxoglutarate aminotransferase, aspartic acid aminotransferase, aspartic aminotransferase, aspartyl aminotransferase, AspAT, AspATSs, aspB, AspT, AST, AST-Bb, C-S lyase, Cgl0240, EcAspAT, GL50803_91056, glutamate oxaloacetate transaminase, glutamate-oxalacetate aminotransferase, glutamate-oxalate transaminase, glutamic oxalic transaminase, glutamic oxaloacetic transaminase, glutamic-aspartic aminotransferase, glutamic-aspartic transaminase, glutamic-oxalacetic transaminase, glutamic-oxaloacetic transaminase, GOT, GOT (enzyme), GOT1, GOT1L1, GOT2, KAT IV, L-aspartate aminotransferase, L-aspartate transaminase, L-aspartate-2-ketoglutarate aminotransferase, L-aspartate-2-oxoglutarate aminotransferase, L-aspartate-2-oxoglutarate-transaminase, L-aspartate-alpha-ketoglutarate transaminase, L-aspartate:2-oxoglutarate aminotransferase, L-aspartateartate aminotransferase, L-aspartic aminotransferase, L-AspAT, mitAAT, More, oxaloacetate transferase, oxaloacetate-aspartate aminotransferase, PfAspAT, plastid aspartate aminotransferase, protein TT0402, Sar2028, SsAspAT, Tb11.02.2740, transaminase A
BRENDA pathways: (S)-reticuline biosynthesis; C4 and CAM-carbon fixation; alanine metabolism; aspartate and asparagine metabolism; coenzyme M biosynthesis; cysteine metabolism; glutamate and glutamine metabolism; leucine metabolism; lysine metabolism; phenylalanine metabolism; tryptophan metabolism; tyrosine metabolism
KEGG pathways: Alanine, aspartate and glutamate metabolism; Arginine and proline metabolism; Biosynthesis of secondary metabolites; Carbon fixation in photosynthetic organisms; Cysteine and methionine metabolism; Glucosinolate biosynthesis; Isoquinoline alkaloid biosynthesis; Lysine biosynthesis; Lysine degradation; Microbial metabolism in diverse environments; Novobiocin biosynthesis; Phenylalanine metabolism; Phenylalanine, tyrosine and tryptophan biosynthesis; Tropane, piperidine and pyridine alkaloid biosynthesis; Tryptophan metabolism; Tyrosine metabolism; Ubiquinone and other terpenoid-quinone biosynthesis; Valine, leucine and isoleucine biosynthesis; Valine, leucine and isoleucine degradation
MetaCyc pathways: (R)-cysteate degradation; (S)-reticuline biosynthesis I; 3-(4-hydroxyphenyl)pyruvate biosynthesis; 4-hydroxybenzoate biosynthesis I (eukaryotes); C4 photosynthetic carbon assimilation cycle, NAD-ME type; C4 photosynthetic carbon assimilation cycle, PEPCK type; L-alanine biosynthesis II; L-alanine degradation II (to D-lactate); L-alanine degradation III; L-alanine degradation V (oxidative Stickland reaction); L-alanine degradation VI (reductive Stickland reaction); L-asparagine degradation III (mammalian); L-aspartate biosynthesis; L-aspartate degradation I; L-cysteine degradation I; L-cysteine degradation III; L-glutamate degradation II; L-leucine biosynthesis; L-leucine degradation I; L-leucine degradation III; L-leucine degradation IV (reductive Stickland reaction); L-leucine degradation V (oxidative Stickland reaction); L-lysine biosynthesis IV; L-lysine biosynthesis V; L-lysine degradation II (L-pipecolate pathway); L-lysine degradation V; L-lysine degradation XI; L-phenylalanine biosynthesis I; L-phenylalanine biosynthesis II; L-phenylalanine degradation II (anaerobic); L-phenylalanine degradation III; L-phenylalanine degradation IV (mammalian, via side chain); L-phenylalanine degradation VI (reductive Stickland reaction); L-tryptophan degradation IV (via indole-3-lactate); L-tryptophan degradation VIII (to tryptophol); L-tryptophan degradation XIII (reductive Stickland reaction); L-tyrosine biosynthesis I; L-tyrosine biosynthesis II; L-tyrosine biosynthesis III; L-tyrosine degradation I; L-tyrosine degradation II; L-tyrosine degradation III; L-tyrosine degradation IV (to 4-methylphenol); L-tyrosine degradation V (reductive Stickland reaction); TCA cycle VIII (Chlamydia); anaerobic energy metabolism (invertebrates, cytosol); atromentin biosynthesis; coenzyme M biosynthesis II; indole-3-acetate biosynthesis II; indole-3-acetate biosynthesis VI (bacteria); malate/L-aspartate shuttle pathway; odd iso-branched-chain fatty acid biosynthesis; rosmarinic acid biosynthesis I; sulfolactate degradation III; trans-4-hydroxy-L-proline degradation I
Protein in Escherichia coli: studied in [Mavrides 1975, Kamitori 1987, Herold 1990, Fotheringham 1986, Hayashi 1995, Nobe 1998, Deu 2002, Hayashi 2003a, Lo 2005, Islam 2003, Adams 2005, Deu 2007b, Yu 2019]; B; isoenzymes A and B [Yagi 1985]; mutant K258A [Smith 1989]; mutant V39L [Jäger 1989]; B [Yagi 1979]; aspC (P00509) [Birolo 1999, Chow 2004, Islam 2005, Hayashi 2003b, Wang 2007, Deu 2007a, Griswold 2011, Fernandez 2012, Andreessen 2017, Mueser 2020]; aspC (D3H0F7) [Liu 2010]; A0A140ND68 [Luo 2017]
Names used in Escherichia coli: EC 2.6.1.57 may be converted to EC 2.6.1.1 by controlled proteolysis with subtilisin, the 2 enzymes are encoded by 2 different genes with high sequence homology [Mavrides 1975]; AspAT [Nobe 1998, Birolo 1999, Islam 2005, Islam 2003, Hayashi 2003b, Wang 2007, Yu 2019]; aspartate aminotransferases are divided into 2 subgroups: subgroup Ia, inclusive the enzyme of Escherichia coli, posses Arg292 for substrate binding and show a specificity for acidic substrates only, subgroup Ib, inclusive the enzyme of Thermus thermophilus, can utilize acidic as well as neutral substrates [Nobe 1998]; aspartate:2-oxoglutarate amino-transferase [Islam 2005]; AAT [Hayashi 2003a, Lo 2005, Griswold 2011, Andreessen 2017, Mueser 2020]; aspartate aminotransferase [Hayashi 2003a, Lo 2005, Islam 2003, Deu 2007a, Deu 2007b, Yu 2019, Andreessen 2017, Mueser 2020]; aspartate, 2-oxoglutarate aminotransferase [Hayashi 2003b]; L-aspartate aminotransferase [Adams 2005]; AATase [Deu 2007a, Deu 2007b]; L-AspAT [Liu 2010]; EcAspAT (wild-type enzyme shows weak desulfination activity and decarboxylation activity) [Fernandez 2012]; L-aspartateartate aminotransferase [Fernandez 2012]; aspC [Andreessen 2017]

References:
[Mavrides 1975] Mavrides, C.; Orr, W. Multispecific aspartate and aromatic amino acid aminotransferases in Escherichia coli (1975), J. Biol. Chem., 250, 4128-4133.
[Yagi 1985] Yagi, T.; Kagamiyama, H.; Nozaki, M.; Soda, K. Glutamate-aspartate transaminase from microorganisms (1985), Methods Enzymol., 113, 83-89.
[Kamitori 1987] Kamitori, S.; Hirotsu, K.; Higuchi, T.; Kondo, K.; Inoue, K.; Kuramitsu, S.; Kagamiyama, H.; Higuchi, Y.; Yasuoka, N.; Kusunoki, M.; Matsuura, Y. Overproduction and preliminary X-ray characterization of aspartate aminotransferase from Escherichia coli (1987), J. Biochem., 101, 813-816.
[Smith 1989] Smith, D.L.; Almo, S.C.; Toney, M.D.; Ringe, D. 2.8-A-resolution crystal structure of an active-site mutant of aspartate aminotransferase from Escherichia coli (1989), Biochemistry, 28, 8161-8167.
[Herold 1990] Herold, M.; Kirschner, K. Reversible dissociation and unfolding of aspartate aminotransferase from Escherichia coli: characterization of a monomeric intermediate (1990), Biochemistry, 29, 1907-1913.
[Jäger 1989] Jäger, J.; Köhler, E.; Tucker, P.; Sauder, U.; Housley-Markovic, Z.; Fotheringham, I.; Edwards, M.; Hunter, M.; Kirschner, K.; Jansonius, J.N. Crystallization and preliminary X-ray studies of an aspartate aminotransferase mutant from Escherichia coli (1989), J. Mol. Biol., 209, 499-501.
[Fotheringham 1986] Fotheringham, I.; Dacey, S.; Taylor, P.; Smith, T.; Hunter, M.; Finlay, M.; Primrose, S.; Parker, D.; Edwards, M. The cloning ans sequence analysis of the aspC and tyrB genes from Escherichia coli K12. Comparison of the primary structures of the aspartate aminotransferase and aromatic aminotransferase of E. coli with those of the pig aspartate aminotransferase isoenzymes (1986), Biochem. J., 234, 592-604.
[Yagi 1979] Yagi, T.; Kagamiyama, H.; Motosugi, K.; Nozaki, M.; Soda, K. Crystallization and properties of aspartate aminotransferase from Escherichia coli B (1979), FEBS Lett., 100, 81-84.
[Hayashi 1995] Hayashi, H.; Kagamiyama, H. Reaction of aspartate aminotransferase with L-erythro-3-hydroxyaspartate: involvement of Tyr70 in stabilization of the catalytic intermediates (1995), Biochemistry, 34, 9413-9423.
[Nobe 1998] Nobe, Y.; Kawaguchi, S.; Ura, H.; Nakai, T.; Hirotsu, K.; Kato, R.; Kuramitsu, S. The novel substrate recognition mechanism utilized by aspartate aminotransferase of the extreme thermophile Thermus thermophilus HB8 (1998), J. Biol. Chem., 273, 29554-29564.
[Birolo 1999] Birolo, L.; Malashkevich, V.N.; Capitani, G.; De Luca, F.; Moretta, A.; Jansonius, J.N.; Marino, G. Functional and structural analysis of cis-proline mutants of Escherichia coli aspartate aminotransferase (1999), Biochemistry, 38, 905-913.
[Deu 2002] Deu, E.; Koch, K.A.; Kirsch, J.F. The role of the conserved Lys68*:Glu265 intersubunit salt bridge in aspartate aminotransferase kinetics: multiple forced covariant amino acid substitutions in natural variants (2002), Protein Sci., 11, 1062-1073.
[Chow 2004] Chow, M.A.; McElroy, K.E.; Corbett, K.D.; Berger, J.M.; Kirsch, J.F. Narrowing substrate specificity in a directly evolved enzyme: the A293D mutant of aspartate aminotransferase (2004), Biochemistry, 43, 12780-12787.
[Islam 2005] Islam, M.M.; Goto, M.; Miyahara, I.; Ikushiro, H.; Hirotsu, K.; Hayashi, H. Binding of C5-dicarboxylic substrate to aspartate aminotransferase: implications for the conformational change at the transaldimination step (2005), Biochemistry, 44, 8218-8229.
[Hayashi 2003a] Hayashi, H.; Mizuguchi, H.; Miyahara, I.; Islam, M.M.; Ikushiro, H.; Nakajima, Y.; Hirotsu, K.; Kagamiyama, H. Strain and catalysis in aspartate aminotransferase (2003), Biochim. Biophys. Acta, 1647, 103-109.
[Lo 2005] Lo, H.H.; Hsu, S.K.; Lin, W.D.; Chan, N.L.; Hsu, W.H. Asymmetrical synthesis of L-homophenylalanine using engineered Escherichia coli aspartate aminotransferase (2005), Biotechnol. Prog., 21, 411-415.
[Islam 2003] Islam, M.M.; Hayashi, H.; Kagamiyama, H. Reaction of aspartate aminotransferase with C5-dicarboxylic acids: comparison with the reaction with C4-dicarboxylic acids (2003), J. Biochem., 134, 277-285.
[Hayashi 2003b] Hayashi, H.; Mizuguchi, H.; Miyahara, I.; Nakajima, Y.; Hirotsu, K.; Kagamiyama, H. Conformational change in aspartate aminotransferase on substrate binding induces strain in the catalytic group and enhances catalysis (2003), J. Biol. Chem., 278, 9481-9488.
[Adams 2005] Adams, B.; Lowpetch, K.; Thorndycroft, F.; Whyte, S.M.; Young, D.W. Stereochemistry of reactions of the inhibitor/substrates L- and D-beta-chloroalanine with beta-mercaptoethanol catalysed by L-aspartate aminotransferase and D-amino acid aminotransferase respectively (2005), Org. Biomol. Chem., 3, 3357-3364.
[Wang 2007] Wang, N.C.; Lee, C.Y. Enhanced transaminase activity of a bifunctional L-aspartate 4-decarboxylase (2007), Biochem. Biophys. Res. Commun., 356, 368-373.
[Deu 2007a] Deu, E.; Kirsch, J.F. The unfolding pathway for Apo Escherichia coli aspartate aminotransferase is dependent on the choice of denaturant (2007), Biochemistry, 46, 5810-5818.
[Deu 2007b] Deu, E.; Kirsch, J.F. Cofactor-directed reversible denaturation pathways: the cofactor-stabilized Escherichia coli aspartate aminotransferase homodimer unfolds through a pathway that differs from that of the apoenzyme (2007), Biochemistry, 46, 5819-5829.
[Liu 2010] Liu, D.; Pozharski, E.; Fu, M.; Silverman, R.B.; Ringe, D. Mechanism of inactivation of Escherichia coli aspartate aminotransferase by (S)-4-amino-4,5-dihydro-2-furancarboxylic acid (2010), Biochemistry, 49, 10507-10515.
[Griswold 2011] Griswold, W.R.; Fisher, A.J.; Toney, M.D. Crystal structures of aspartate aminotransferase reconstituted with 1-deazapyridoxal 5-phosphate: internal aldimine and stable L-aspartate external aldimine (2011), Biochemistry, 50, 5918-5924.
[Fernandez 2012] Fernandez, F.J.; de Vries, D.; Pena-Soler, E.; Coll, M.; Christen, P.; Gehring, H.; Vega, M.C. Structure and mechanism of a cysteine sulfinate desulfinase engineered on the aspartate aminotransferase scaffold (2012), Biochim. Biophys. Acta, 1824, 339-349.
[Luo 2017] Luo, C.; Lin, Q.; Lin, S.; Meng, C.; Wang, H. Cosynthesis of l-homophenylalanine and 2-phenylethanol by recombinant Saccharomyces cerevisiae expressing aspartate aminotransferase from Escherichia coli BL21(DE3) (2017), J. Biosci. Bioeng., 123, 1-7.
[Yu 2019] Yu, J.; Li, J.; Cao, S.; Wu, T.; Zeng, S.; Zhang, H.; Liu, J.; Jiao, Q. Chemoenzymatic synthesis of L-3,4-dimethoxyphenyl-alanine and its analogues using aspartate aminotransferase as a key catalyst (2019), Catal. Commun., 120, 28-32 .
[Andreessen 2017] Andreessen, C.; Gerlt, V.; Steinbuechel, A. Conversion of cysteine to 3-mercaptopyruvic acid by bacterial aminotransferases (2017), Enzyme Microb. Technol., 99, 38-48 .
[Mueser 2020] Mueser, T.; Drago, V.; Kovalevsky, A.; Dajnowicz, S. Pyridoxal 5'-phosphate dependent reactions Analyzing the mechanism of aspartate aminotransferase (2020), Methods Enzymol., 634, 333-359 .